Pathway: dimethylallyl diphosphate biosynthesis
Organism: Clostridium perfringens (strain 13 / Type A)

Class: Isoprenoid biosynthesis

Sub-pathway: dimethylallyl diphosphate from (2E)-4-hydroxy-3-methylbutenyl diphosphate
Step 1 of 1: 4-hydroxy-3-methylbut-2-enyl diphosphate reductase, gene ispH (CPE1085), UniProt P58675, EC 1.17.7.4
  isopentenyl diphosphate + 2 oxidized [2Fe-2S]-[ferredoxin] + H2O = (2E)-4-hydroxy-3-methylbut-2-enyl diphosphate + 2 reduced [2Fe-2S]-[ferredoxin] + 2 H(+) [RHEA:24488]
  dimethylallyl diphosphate + 2 oxidized [2Fe-2S]-[ferredoxin] + H2O = (2E)-4-hydroxy-3-methylbut-2-enyl diphosphate + 2 reduced [2Fe-2S]-[ferredoxin] + 2 H(+) [RHEA:24825]
  Cofactors: [4Fe-4S] cluster
  Function: Catalyzes the conversion of 1-hydroxy-2-methyl-2-(E)-butenyl 4-diphosphate (HMBPP) into a mixture of isopentenyl diphosphate (IPP) and dimethylallyl diphosphate (DMAPP). Acts in the terminal step of the DOXP/MEP pathway for isoprenoid precursor biosynthesis.
  Evidence for the pathway: by sequence model
